Organism: Chlamydia trachomatis serovar L2 (strain ATCC VR-902B / DSM 19102 / 434/Bu)

Sub-pathway: menaquinol from 1,4-dihydroxy-2-naphthoate
Step 2 of 2: Demethylmenaquinone methyltransferase, gene menG (CTL0687), UniProt B0B800, EC 2.1.1.163
  a 2-demethylmenaquinol + S-adenosyl-L-methionine = a menaquinol + S-adenosyl-L-homocysteine + H(+) [RHEA:42640]
  Evidence for the pathway: by sequence model

Pathway: menaquinone biosynthesis (quinol/quinone metabolism) in Chlamydia trachomatis serovar L2 (strain ATCC VR-902B / DSM 19102 / 434/Bu).
